Data on one enzyme class from the literature (BRENDA)
Reaction: (S)-4-hydroxymandelate + O2 = 4-hydroxybenzaldehyde + CO2 + H2O2

Bhat, S.G.; Vaidyanathan, C.S. Involvement of 4-hydroxymandelic acid in the degradation of mandelic acid by Pseudomonas convexa (1976), J. Bacteriol., 127, 1108-1118.
Organisms: Pseudomonas putida
Natural substrates and products: (S)-2-hydroxy-2-(4-hydroxyphenyl)acetate + O2 -> 4-hydroxybenzaldehyde + CO2 + H2O2
Cofactors: FAD (required)
Metals and ions: Mn2+ (required)

Bhat, S.G.; Vaidyanathan, C.S. Purification and properties of L-4-hydroxymandelate oxidase from Pseudomonas convexa (1976), Eur. J. Biochem., 68, 323-331.
Organisms: Pseudomonas putida
Natural substrates and products: (S)-2-hydroxy-2-(4-hydroxyphenyl)acetate + O2 -> 4-hydroxybenzaldehyde + CO2 + H2O2 (enzyme of degradation pathway from mandelic acid to benzoic acid)
Substrates and products: (S)-2-hydroxy-2-(4-hydroxyphenyl)acetate + O2 -> 4-hydroxybenzaldehyde + CO2 + H2O2 (absolute requirement for molecular oxygen, specific for L-isomer of 4-hydroxymandelic acid); DL-4-hydroxymandelate + ? -> ?
Cofactors: FAD (required)
Metals and ions: Mn2+ (required)
Inhibitors (-): 2,4-Dinitrophenylhydrazine; 2-mercaptoethanol; 8-hydroxyquinoline; Ag+; Atebrin; Co2+; Cu2+; cysteine; diethyldithiocarbamate; dithiothreitol; DL-3,4-dihydroxymandelic acid; EDTA; Fe2+; Fe3+; guanidine hydrochloride; Hg2+; hydroxylamine; potassium cyanide; reduced glutathione; SDS; Zn2+
KM: 0.44 mM for DL-4-hydroxymandelate
Localisation: membrane (bound)
Molecular weight: 155000 Da (gel filtration)
pH optimum: 6.6
Temperature optimum: 55 °C
Stability: after solubilization the enzyme gradually loses activity when kept at 5°C, full reactivation by freezing and thawing
Storage: -20°C, 2 months, solubilized enzyme; -20°C, particulate fraction suspended in 0.025 M sodium phosphate buffer, pH 7.0, more than 6 months
Purification: partial

Enzyme: EC 1.1.3.19: 4-hydroxymandelate oxidase (decarboxylating).
Class: Oxidoreductases > Acting on the CH-OH group of donors > With oxygen as acceptor
Synonyms: L-4-hydroxymandelate oxidase (decarboxylating)
KEGG pathways: Aminobenzoate degradation; Microbial metabolism in diverse environments
Bhat 1976a, Names used: L-4-hydroxymandelate oxidase (decarboxylating)
Bhat 1976b, Names used: L-4-hydroxymandelate oxidase (decarboxylating)